SUPT16H: innate immunity interactions
Curated in InnateDB. Organism: Homo sapiens.

- EED interacts with SUPT16H (physical association). anti bait coimmunoprecipitation, epithelial cell, prostate gland, PMID 24457600; affinity chromatography technology, PMID 24457600
- RNF2 interacts with SUPT16H (physical association). anti bait coimmunoprecipitation, epithelial cell, prostate gland, PMID 24457600; affinity chromatography technology, PMID 24457600
- SUPT16H interacts with CDK2 (physical association). coimmunoprecipitation, embryonic stem cell line, PMID 21319273; affinity chromatography technology, PMID 21319273
- SUPT16H interacts with EGR1 (transcriptional regulation; EGR1 dna). chromatin immunoprecipitation assay, epithelial cell, large cell lung cancer cell line, PMID 17209051